Compound: Levamisole
KEGG compound C07070

Properties:
- Formula: C11H12N2S
- Exact mass: 204.0721
- Mol weight: 204.29

Comment:
- Same as: D08114

Cross-references:
- CAS: 14769-73-4
- PubChem: 9282
- ChEBI: 6432
- NIKKAJI: J8.518I
